OR11A1: pathway-derived functional interactions
Reactome functional interaction network. Organism: Homo sapiens.

- OR11A1 is acted on by [activation] REEP1.
- OR11A1 is functionally linked, without direction, to [same complex, shared input] GNAL, GNB1, GNG13, RTP1, RTP2.